Curated chemical-gene interactions, Comparative Toxicogenomics Database
Organism: organism not stated

The compound affects the splicing of mRNA:
- SMN2 (PMID 21819082)

Effects on cell and tissue processes:
- the compound results in increased histone acetylation (PMID 22687346)

Compound: Butyric Acid (MeSH D020148)
